Pathway: L-leucine biosynthesis
Organism: Acinetobacter baumannii (strain AB307-0294)

Class: Amino-acid biosynthesis

Sub-pathway: L-leucine from 3-methyl-2-oxobutanoate
Step 2 of 4: 3-isopropylmalate dehydratase large subunit, gene leuC (ABBFA_003119), UniProt B7H0T7, EC 4.2.1.33
  (2R,3S)-3-isopropylmalate = (2S)-2-isopropylmalate [RHEA:32287]
  Cofactors: [4Fe-4S] cluster
  Evidence for the pathway: by sequence model
Step 2 of 4: 3-isopropylmalate dehydratase small subunit, gene leuD (ABBFA_003118), UniProt B7H0T6, EC 4.2.1.33
  (2R,3S)-3-isopropylmalate = (2S)-2-isopropylmalate [RHEA:32287]
  Function: Catalyzes the isomerization between 2-isopropylmalate and 3-isopropylmalate, via the formation of 2-isopropylmaleate.
  Evidence for the pathway: by sequence model
